Protein: FUS (FUS DNA/RNA binding protein)
Species: Homo sapiens
Database: PhosphoSitePlus regulatory sites
Protein type: DNA-binding; Nuclear receptor co-regulator; Oncoprotein; RNA splicing; RNA-binding; SUMO LIGASE
UniProt: P35637

Modified sites with a known effect (29):
- T11 phosphorylation: NDYTQQAtQSYGAYP | function: molecular association, regulation | note: strongly reduced the effects of DNA-PK treatment on both hydrogel binding and droplet formation | PMID 28942918
- S42 phosphorylation: QQSYSGYsQSTDTSG | function: molecular association, regulation; protein conformation | note: strongly reduced the effects of DNA-PK treatment on both hydrogel binding and droplet formation; precise steric regulation of the rolled-sheet amyloid fibril architecture formed  by hnRNP P2 RAC1 and its potential contribution to the assembly of hnRNP P2 in RNA granules | PMID 28942918; 29610493
- S54 phosphorylation: TSGYGQSsYSSYGQS | function: molecular association, regulation | note: strongly reduced the effects of DNA-PK treatment on both hydrogel binding and droplet formation | PMID 28942918
- S61 phosphorylation: SYSSYGQsQNTGYGT | function: molecular association, regulation; protein conformation | protein binding: hnRNP P2 (disrupted) | note: strongly reduced the effects of DNA-PK treatment on both hydrogel binding and droplet formation; inhibits amyloid segment aggregation, fibrillization and seeding processes;  disrupt the intra and intermolecular interactions to inhibit the aggregation of R2 | PMID 28942918; 31805282
- T68 phosphorylation: SQNTGYGtQSTPQGY | function: molecular association, regulation | note: strongly reduced the effects of DNA-PK treatment on both hydrogel binding and droplet formation | PMID 28942918
- S84 phosphorylation: STGGYGSsQSSQSSY | function: molecular association, regulation | note: strongly reduced the effects of DNA-PK treatment on both hydrogel binding and droplet formation | PMID 28942918
- S163 phosphorylation: GQQNQYNsSSGGGGG | function: molecular association, regulation | protein binding: hnRNP P2 (disrupted) | PMID 35753345
- S164 phosphorylation: QQNQYNSsSGGGGGG | function: molecular association, regulation | protein binding: hnRNP P2 (disrupted) | PMID 35753345
- S182 phosphorylation: GNYGQDQsSMSSGGG | function: molecular association, regulation | protein binding: hnRNP P2 (disrupted) | PMID 35753345
- S183 phosphorylation: NYGQDQSsMSSGGGS | function: molecular association, regulation | protein binding: hnRNP P2 (disrupted) | PMID 35753345
- S221 phosphorylation: GGRGRGGsGGGGGGG | function: molecular association, regulation | protein binding: hnRNP P2 (disrupted) | PMID 35753345
- S257 phosphorylation: GRGGMGGsDRGGFNK | function: protein stabilization | note: Phosphorylation-induced protein stabilization is observed only in those cells which overexpress BCR-ABL.  Ectopic expression of phosphomimetic S256D FUS mutant induces apoptosis and inhibits the differentiation of the cells escaping cell death. | PMID 10913197
- S273 phosphorylation: GGPRDQGsRHDSEQD | function: molecular association, regulation | protein binding: hnRNP P2 (disrupted) | PMID 35753345
- S277 phosphorylation: DQGSRHDsEQDNSDN | function: molecular association, regulation | protein binding: hnRNP P2 (disrupted) | PMID 35753345
- K315 acetylation: IGIIKTNkKTGQPMI | domain RRM_1 | function: molecular association, regulation | other binding: RNA (disrupted) | PMID 32691043
- K316 acetylation: GIIKTNKkTGQPMIN | domain RRM_1 | function: molecular association, regulation | other binding: RNA (disrupted) | PMID 32691043
- K333 sumoylation: DRETGKLkGEATVSF | domain RRM_1 | function: protein stabilization | process: autophagy, inhibited | note: promotes hnRNPD-mediated ATG4D stability | PMID 32069702
- T338 phosphorylation: GKLKGEAtVSFDDPP | function: molecular association, regulation | protein binding: hnRNP P2 (disrupted) | PMID 35753345
- S346 phosphorylation: VSFDDPPsAKAAIDW | domain RRM_1 | function: molecular association, regulation | protein binding: hnRNP P2 (disrupted) | PMID 35753345
- S439 phosphorylation: TCENMNFsWRNECNQ | domain zf-RanBP | function: molecular association, regulation | process: translation, inhibited | other binding: RNA (disrupted) | PMID 35777956
- S462 phosphorylation: PGGGPGGsHMGGNYG | function: molecular association, regulation | protein binding: hnRNP P2 (disrupted) | PMID 35753345
- R476 methylation: GDDRRGGrGGYDRGG | function: molecular association, regulation; enzymatic activity, induced | process: transcription, induced | protein binding: p300 (disrupted) | other binding: RNA (disrupted) | note: induces p300 activity | PMID 29784880
- K510 acetylation: RGGFGPGkMDSRGEH | function: molecular association, regulation; intracellular localization | protein binding: KPNB2 (disrupted) | note: formation of stress granule-like inclusions | PMID 32691043
- R514 methylation: GPGKMDSrGEHRQDR | function: intracellular localization | protein binding: KPNB2 (disrupted) | note: Arginines in the RGG3 domain are required for nuclear import of mutant hnRNP, and arginine methylation in this domain reduces KPNB2 binding. | PMID 22968170
- R518 methylation: MDSRGEHrQDRRERP | function: intracellular localization | protein binding: KPNB2 (disrupted) | note: Arginines in the RGG3 domain are required for nuclear import of mutant hnRNP, and arginine methylation in this domain reduces KPNB2 binding. | PMID 22968170
- R521 methylation: RGEHRQDrRERPY__ | function: intracellular localization | protein binding: KPNB2 (disrupted) | note: Arginines in the RGG3 domain are required for nuclear import of mutant hnRNP, and arginine methylation in this domain reduces KPNB2 binding. | PMID 22968170
- R522 methylation: GEHRQDRrERPY___ | function: intracellular localization | protein binding: KPNB2 (disrupted) | note: Arginines in the RGG3 domain are required for nuclear import of mutant hnRNP, and arginine methylation in this domain reduces KPNB2 binding. | PMID 22968170
- R524 methylation: HRQDRRErPY_____ | function: intracellular localization | protein binding: KPNB2 (disrupted) | note: Arginines in the RGG3 domain are required for nuclear import of mutant hnRNP, and arginine methylation in this domain reduces KPNB2 binding. | PMID 22968170
- Y526 phosphorylation: QDRRERPy_______ | function: molecular association, regulation; intracellular localization | protein binding: KPNB2 (disrupted) | PMID 26403203; 37071594
